Purine nucleoside salvage in Leishmania major

Class: Purine metabolism

Member: Inosine-uridine preferring nucleoside hydrolase, gene NSNH, UniProt P83851, EC 3.2.2.2, 3.2.2.3
  inosine + H2O = hypoxanthine + D-ribose [RHEA:16657] PMID:10409664
  uridine + H2O = D-ribose + uracil [RHEA:15577] PMID:10409664
  Cofactors: Ca(2+)
  Regulation: Is potently inhibited by immucillin A and immucillin ACAP, which are transition state inhibitors.
  Function: Catalyzes the hydrolysis of the N-glycosidic bond of all of the commonly occurring purine and pyrimidine nucleosides into ribose and the associated base, but has a preference for inosine and uridine as substrates. Likely functions in purine salvage from the host, a fundamental pathway since protozoan parasites such as L.major are incapable of de novo purine biosynthesis.
  Evidence for the pathway: curator inference (PMID:10409664)
